Compound: 3-Hydroxyvalproic acid
KEGG compound C16651
Also called: 2-n-Propyl-3-hydroxypentanoic acid; 3-OH-VPA

Properties:
* Formula: C8H16O3
* Exact mass: 160.1099
* Mol weight: 160.21

Reactions:
* Valproic acid + NADPH + H+ + Oxygen <=> 3-Hydroxyvalproic acid + NADP+ + H2O (R08327, EC 1.14.14.-)
* 3-Hydroxyvalproic acid <=> 3-Oxovalproic acid (R08335)
* 2-n-Propyl-2-pentenoic acid <=> 3-Hydroxyvalproic acid (R08338)

Pathways:
* Drug metabolism - cytochrome P450 (map00982)

Classification:
* Lipids > FA  Fatty acyls > FA01 Fatty Acids and Conjugates > FA0105 Hydroxy fatty acids

Cross-references:
* CAS: 58888-84-9
* PubChem: 51090975
* ChEBI: 80637
* LIPIDMAPS: LMFA01050494
* J-GLOBAL: J362.522B
